Reaction: beta-2,3,4,5,6-pentachlorocyclohexanol halidohydrolase
KEGG reaction R07670

## Equation
beta-2,3,4,5,6-Pentachlorocyclohexanol + H2O <=> beta-2,3,5,6-Tetrachloro-1,4-cyclohexanediol + Hydrochloric acid

## Compounds
H2O (C00001, H2O)
Hydrochloric acid (C01327, HCl)
beta-2,3,4,5,6-Pentachlorocyclohexanol (C16181, C6H7Cl5O)
beta-2,3,5,6-Tetrachloro-1,4-cyclohexanediol (C16182, C6H8Cl4O2)

## Substrate-product pairs
beta-2,3,4,5,6-Pentachlorocyclohexanol / beta-2,3,5,6-Tetrachloro-1,4-cyclohexanediol (RC02013)

## Pathways
Chlorocyclohexane and chlorobenzene degradation (map00361)
Microbial metabolism in diverse environments (map01120)

## Enzymes
haloalkane dehalogenase (EC 3.8.1.5)

## Orthologs
haloalkane dehalogenase (dhaA, K01563)
